Mrpl19 (MGI:MGI:1926274)
Organism: Mus musculus
Type: Gene Ontology causal activity model

Annotated activities:
- Mrpl19 acts causally upstream of or within translation [PMID 10600119]
- Mrpl19 has structural constituent of ribosome [PMID 10600119]
Other statements:
- Mrpl19 (located in mitochondrial ribosome) [PMID 10600119]
- Mrpl19 (located in mitochondrion) [PMID 18614015]